Organism: Bacillus cereus (strain ATCC 14579 / DSM 31 / CCUG 7414 / JCM 2152 / NBRC 15305 / NCIMB 9373 / NCTC 2599 / NRRL B-3711)

Sub-pathway: D-fructose 6-phosphate from N-acetylneuraminate
Step 5 of 5: Glucosamine-6-phosphate deaminase, gene nagB (BC_4054), UniProt Q819D1, EC 3.5.99.6
  alpha-D-glucosamine 6-phosphate + H2O = beta-D-fructose 6-phosphate + NH4(+) [RHEA:12172]
  Function: Catalyzes the reversible isomerization-deamination of glucosamine 6-phosphate (GlcN6P) to form fructose 6-phosphate (Fru6P) and ammonium ion.
  Evidence for the pathway: by sequence model

Pathway: N-acetylneuraminate degradation (amino-sugar metabolism) in Bacillus cereus (strain ATCC 14579 / DSM 31 / CCUG 7414 / JCM 2152 / NBRC 15305 / NCIMB 9373 / NCTC 2599 / NRRL B-3711).
